Type: protein
Organism: Homo sapiens

Targets:
- [this protein] up-regulates the quantity of orotate (small molecule) by chemical modification. PMID 30449682
- [this protein] up-regulates the quantity of ubiquinol (small molecule) by chemical modification. PMID 30449682
- [this protein] down-regulates the quantity of (S)-dihydroorotate (small molecule) by chemical modification. PMID 30449682
- [this protein] down-regulates the quantity of coenzyme Q10 (small molecule) by chemical modification. PMID 30449682

Regulator: DHODH
Identifier: Q02127
Protein name: Dihydroorotate dehydrogenase (quinone), mitochondrial